Protein complexes predicted from mass spectrometry experiments, hu.MAP 3.0, confidence level 6 of 6 (1 is the highest)
Organism: Homo sapiens

Complex 14848.1: IKZF4, ZNF225, IKZF3
Complex 14849.1: P2RX5, DPH1
Complex 14850.1: PDE8A, PDE9A, PDE8B, RFTN1, AMHR2, FSTL5, SGK3, LZTS1
Complex 14851.1: TENT2, ZNF845, ZNF701, ZBTB47
Complex 14852.1: ADAMTS3, HAUS5, BEX5, SPRYD7, HAUS3, HAUS6, RNF10, HAUS1, HAUS7, HAUS8, HAUS4, HAUS2
Complex 14853.1: O60224, HIF1A
Complex 14854.1: WDR47, BACE1, NMS, KIF24, GLIS2
Complex 14855.1: F13A1, CLEC3B, ALOX15, CASP1, MARCKS, MMP12, CARD16, MBNL2, CASP12, ABCA12, PLIN2, COXFA4L3, MBNL1, DUOX1, MBNL3
Complex 14856.1: MYL4, OSBPL11, RAB3GAP2
Complex 14857.1: LIG4, XRCC4, IFFO2
Complex 14858.1: PPP1R15A, EN2, ZNF610, PLEKHA1
Complex 14859.1: ABCC3, SLC22A5, EIF2D, SLC18A2, TMEM115, SLC22A9, TLCD1, SLC49A4, RAB5IF, SLC22A4, ORMDL1
Complex 14860.1: SFI1, CETN3, SGSM2, MCM3AP, CETN2, CETN1, TWIST1, SGSM1, FBXO16, POC5, CCDC191, Q8NDB6, EFCAB11, SERGEF
Complex 14861.1: PTPRD, TIGIT, RASL11A, LRRN1
Complex 14862.1: UBE2K, NADK2, Q6ZMK1
Complex 14863.1: ARF6, CSMD2, MUC20
Complex 14864.1: PDHX, PDHA1, DLD, DLAT, PDHB, PDHA2, CA5A, STAT5A, STAT5B, PDK1, PDK2, PDK3, PDK4, CDO1
Complex 14865.1: DLL1, GNPAT, POU6F2, DPP9
Complex 14866.1: PPIB, IL9R, EDA, SMR3A, PCDHB1
Complex 14867.1: PIR, APRT, ZFAND6, ZSCAN31
Complex 14868.1: OXCT1, OXCT2, OR51E2
Complex 14869.1: CCIN, NAGS, HGH1
Complex 14870.1: IRAK2, TIRAP, ARMCX6, MYD88, GLOD4
Complex 14871.1: SPAG1, WDR72, RPL22L1, PIH1D2
Complex 14872.1: SENP6, ZDBF2
Complex 14873.1: MAS1L, SETD6, RPL36AL
Complex 14874.1: URGCP, COG4, GPAM
Complex 14875.1: O14598, NTMT1
Complex 14876.1: TKT, PRKCD, EBI3
Complex 14877.1: HORMAD2, MCM9, MCM8
Complex 14878.1: NDUFS8, NDUFAB1, NDUFA1, NDUFS4, NDUFB5, NDUFB3, NDUFA2, NDUFS5, NDUFS7, NDUFS2, NDUFS6, NDUFB1, NDUFS3, NDUFB6, NDUFA3, NDUFB4, NDUFB8, NDUFB2, NDUFA7, NDUFC2, NDUFA10, NDUFB10, MT-ND1, MT-ND2, MT-ND3, MT-ND4, MT-ND5, NDUFB7, NDUFV2, NDUFS1, ETFB, NDUFV1, NDUFA8, NDUFV3, NDUFA6, NDUFA5, NDUFA9, PRRT2, TMEM126B, FAM185A, NDUFAF2, TRMT2B, DNAJC30, ECSIT, NDUFAF3, COA1, ACAD9, NDUFB11, NDUFAF4, NDUFA13, NDUFA12, NDUFAF1, NDUFB9
Complex 14879.1: CCDC66, SNAPC5, RASA1, VLDLR, SNAPC2, SNAPC1, SNAPC4, ANKRD36B, SNAPC3, ZNF653, ZNF594, CHD7, ZNF107
Complex 14880.1: CTSE, PIK3IP1, RBM24, RBM38
Complex 14881.1: HLA-DOA, HTR3A, OCA2
Complex 14882.1: CPED1, TXNDC12, TUBG1, TAS2R41, LGALS3BP, MZT1, MCTP2, MZT2B, MZT2A, NEDD1, TUBGCP3, TUBGCP6, TUBGCP5, TUBGCP2, TUBG2, TUBGCP4, NME7
Complex 14883.1: RGS20, RGS19, CFAP141, TTC7B, MAML1, METTL26, MIEN1, DPP3
Complex 14884.1: EML1, EML2, ARL2, ARL3, EML6, WDR17, TTC5, CFAP36, EML4, ARL2BP
Complex 14886.1: SH3PXD2B, WIPF3, WASL, TAX1BP3, WIPF1, NCK2, NCK1, CBL, TNK2, PAK1, CBLB, ARHGEF7, GIT2, ARHGEF6, SHB, PIK3AP1, WIPF2, CASKIN2, DOK1, GIT1
Complex 14887.1: ERC2, DGUOK
Complex 14888.1: RPS6KB1, JAK3, MAP4K2, DELE1, CDK10, MASTL, EIF2AK1, PLCE1
